Drug: Dulanermin (USAN/INN)
KEGG drug D09395

## Properties
* Formula: C871H1329N243O260S4
* Exact mass: 19480.7125
* Mol weight: 19492.61
* Type: Peptide
* Sequence: Val Arg Glu Arg Gly Pro Gln Arg Val Ala Ala His Ile Thr Gly Thr Arg Gly Arg Ser Asn Thr Leu Ser Ser Pro Asn Ser Lys Asn Glu Lys Ala Leu Gly Arg Lys Ile Asn Ser Trp Glu Ser Ser Arg Ser Gly His Ser Glu Leu Ser Asn Leu His Leu Arg Asn Gly Glu Leu Val Ile His Glu Lys Gly Phe Tyr Tyr Glu Glu Ile Lys Glu Asn Thr Lys Asn Asp Lys Gln Met Val Gln Tyr Ile Tyr Lys Tyr Thr Ser Tyr Pro Asp Pro Ile Leu Leu Met Lys Ser Ala Arg Asn Ser Cys Trp Ser Lys Asp Ala Glu Tyr Gly Leu Tyr Ser Ile Tyr Gln Gly Gly Ile Phe Glu Leu Lys Glu Asn Asp Arg Ile Phe Val Ser Val Thr Asn Glu His Leu Ile Asp Met Asp His Glu Ala Ser Phe Phe Gly Ala Phe Leu Val Gly

## Efficacy
* Antineoplastic

## Comment
* recombinant human Apo2L/TRAIL
* Treatment of metastatic non-small cell lung cancer

## Cross-references
* CAS: 867153-61-5
* PubChem: 96026075
* » Japanese version   » Back
